LldR regulon
Shewanella frigidimarina NCIMB 400, RegPrecise 3

Biological process: Lactate utilization
Effector: L-lactate
Regulator family: LysR
Regulator locus tag: Sfri_1855
Regulog: LldR - Shewanellaceae
Regulator type: Transcription factor
Regulation mode: activator (repressor)
Size: 3 genes in 1 operons
Method: comparative genomics reconstruction; positions are relative to the first gene's start codon

Regulated operons:
- lldE-lldF-lldG. Site: TTAATTAGCACTACATTTTAT at -133 (score 5.2). Genes: lldE (Sfri_1852): Predicted L-lactate dehydrogenase, Fe-S oxidoreductase subunit YkgE; lldF (Sfri_1853): Predicted L-lactate dehydrogenase, Iron-sulfur cluster-binding subunit YkgF; lldG (Sfri_1854): Predicted L-lactate dehydrogenase, hypothetical protein subunit SO1518.
